Complex: CDCP1-EGFR-SRC complex
Species: Homo sapiens
Database: CORUM
Description: CDCP1 forms ternary protein complexes with Src and EGFR, facilitating Src activation and Src-dependent EGFR transactivation (PMID: 27495374).
Functions: protein tyrosine kinase activity; epidermal growth factor receptor binding; epidermal growth factor receptor signaling pathway; protein tyrosine kinase binding
Drugs: The clinically approved drugs both, dasatinib and bosutinib, are Src/Abl kinase inhibitor drugs and induce anti-inflammatory macrophages by inhibiting the salt-inducible kinases (PMID: 24692691; 25351958). Dasatinib potently inhibits the proliferation of many Triple-negative breast cancer (TNBC) cell lines. Bosutinib reduced the efficacy of Dasatinib in triple-negative breast cancer cell lines (PMID: 24692691).
Cell line: MDA-MB-468 cells
Purification: affinity chromatography technology; coimmunoprecipitation
Reference: PMID 27495374

Subunits (3):
- SRC (SRC proto-oncogene, non-receptor tyrosine kinase): Proto-oncogene tyrosine-protein kinase Src
- CDCP1 (CUB domain containing protein 1): CUB domain-containing protein 1
- EGFR (epidermal growth factor receptor): Epidermal growth factor receptor
